Relations of Homo sapiens KAT8 in PhosphoSitePlus, through Pathway Commons

KAT8 has its phosphorylation controlled by ATM [PMID 24953651].